sulfur reduction I

Source: MetaCyc pathway diagram

Processes:
1. H2 + S0 => hydrogen sulfide
   catalysed by: sulfur reductase (SreB, SreA, SreC); H2:sulfur oxidoreductase (50 kDa subunit, cytochrome b subunit, hydrogenase-sulfur reductase complex sulfur reductase subunit, 72 kDa subunit, 24 kDa subunit, 82 kDa subunit, cytochrome c subunit, hydrogenase-sulfur reductase complex hydrogenase subunit, cytochrome b subunit) (needs or is activated by an iron-sulfur cluster, Ni2+)

Identifier: PWY-5332
